Kinetic measurements of one enzymatic reaction
Homo sapiens: unspecific monooxygenase (EC 1.14.14.1).
  forward direction; recombinant; pH 7.4, 37 °C; Km(Paclitaxel) 7.18e-06 ± 6.2e-07 M, concentration(unknown compound) 0.3 mg/ml, Vmax/Km(Paclitaxel) 5000 ± 333.3 M^-1 s^-1, Vmax 0.03633 ± 0.001 mol s^-1 mol^-1, concentration(Paclitaxel) 2.5e-07 to 8e-05 M

Reaction: NADPH + O2 + Paclitaxel <-> H2O + NADP+ + 6-alpha-Hydroxypaclitaxel (SABIO-RK)